MIBiG BGC0000498: bovicin HJ50

Organism: Streptococcus equinus (NCBI taxon 1335)
Biosynthetic class: ribosomal, RiPP (RiPP type Lanthipeptide)
Locus: EU497962.2
Annotation: completeness unknown, quality questionable.

Compounds
- bovicin HJ50: bioactivity: antibacterial, signalling

Genes, in cluster order
- ACA51933.1 (908 aa, + strand): DNA methylase
- AGR45950.1 (99 aa, + strand): hypothetical protein
- AGR45951.1 (96 aa, + strand): hypothetical protein
- bovA (ACA51934.1; 58 aa, + strand): BovA. predicted role: biosynthetic, additional; domains L_biotic_A, leader_eh
- bovM (ACA51935.2; 837 aa, + strand): BovM. predicted role: biosynthetic; domains DUF4135, LANC_like
- bovT (ACA51936.2; 680 aa, + strand): BovT. predicted role: transport; domains Peptidase_C39
- bovF (ACA51937.2; 302 aa, + strand): BovF. predicted role: transport
- bovE (ACA51938.2; 240 aa, + strand): BovE
- bovG (ACA51939.2; 236 aa, + strand): BovG
- bovK (ACA51940.1; 503 aa, + strand): BovK
- bovR (ACA51941.1; 198 aa, + strand): BovR. predicted role: regulatory
- bovI (AGR45949.1; 52 aa, + strand): BovI
- sdb1 (ACA51942.1; 161 aa, + strand): Sdb1
- ACA51943.1 (216 aa, + strand): hypothetical protein
- AGR45948.1 (205 aa, + strand): hypothetical protein

References: PMID 19202107